Relations of Homo sapiens MIR4720 in Comparative Toxicogenomics Database, through Pathway Commons

MIR4720 is affected by Lactic Acid [PMID 30851411]; rigosertib [PMID 25580850].